Drug: Totrombopag choline (USAN)
KEGG drug D09024

[Properties]
* Formula: C25H21N8O2. C5H14NO
* Exact mass: 569.2863
* Mol weight: 569.6574

[Efficacy]
* Antithrombocytopenia, Thrombopoietin receptor agonist

[Targets]
* MPL (TPOR, CD110)

[Pathways of the targets]
* Cytokine-cytokine receptor interaction (hsa04060)
* JAK-STAT signaling pathway (hsa04630)

[Classification]
* Target-based classification of drugs > Cytokines and receptors > Cytokine receptors > CSF and other factor receptors > MPL (TPOR, CD110)

[Comment]
* Treatment of chemotherapy-induced thrombocytopenia, treatment of thrombocytopenia associated liver disease, and idiopathic thrombocytopenic purpura

[Cross-references]
* CAS: 851606-62-7
* PubChem: 96025707
* LigandBox: D09024
